Organism: Homo sapiens
Source: CollecTRI2
Regulator class: DNA-binding transcription factor
Content: signed links from curated resources and from text mining of abstracts (ExTRI2); counts in brackets are statements of an increase or a decrease

Activated targets (7):
- BDNF (brain derived neurotrophic factor): ExTRI2; PMID 20684234
- CCL2 (C-C motif chemokine ligand 2): ExTRI2; PMID 23954399
- CDKN1C (cyclin dependent kinase inhibitor 1C): ExTRI2, NTNU Curated (2 up, 0 down); PMID 20684234
- CIITA (class II major histocompatibility complex transactivator): GEREDB; PMID 16600381
- EGR2 (early growth response 2): ExTRI2; PMID 20684234
- IL5RA (interleukin 5 receptor subunit alpha): ExTRI2; PMID 20684234
- RHOA (ras homolog family member A): ExTRI2; PMID 37599824

Repressed targets (1):
- HLA-E (major histocompatibility complex, class I, E): NTNU Curated; PMID 19777325

Targets with no sign in the literature, given a positive sign by the database's default rules (1):
- CDKN2A (cyclin dependent kinase inhibitor 2A): HTRI; PMID 19340300

Regulator: ZXDC (ZXD family zinc finger C)
